MNXR167799: polymannosyl GlcNAc-diphospho-ditrans,octacis-undecaprenol kinase

Reaction: alpha-D-Man-(1->2)-alpha-D-Man-(1->2)-[alpha-D-Man-(1->3)-alpha-D-Man-(1->3)-alpha-D-Man-(1->2)-alpha-D-Man-(1->2)](n)-alpha-D-Man-(1->3)-alpha-D-Man-(1->3)-alpha-D-Man-(1->3)-alpha-D-GlcNAc-di-trans,octa-cis-undecaprenyl diphosphate (MNXM1088970) + ATP (MNXM3) = 3-O-phospho-alpha-D-Man-(1->2)-alpha-D-Man-(1->2)-[alpha-D-Man-(1->3)-alpha-D-Man-(1->3)-alpha-D-Man-(1->2)-alpha-D-Man-(1->2)](n)-alpha-D-Man-(1->3)-alpha-D-Man-(1->3)-alpha-D-Man-(1->3)-alpha-D-GlcNAc-di-trans,octa-cis-undecaprenyl diphosphate (MNXM1088971) + ADP (MNXM40333)
Not balanced or not checked.
Compounds:
- alpha-D-Man-(1->2)-alpha-D-Man-(1->2)-[alpha-D-Man-(1->3)-alpha-D-Man-(1->3)-alpha-D-Man-(1->2)-alpha-D-Man-(1->2)](n)-alpha-D-Man-(1->3)-alpha-D-Man-(1->3)-alpha-D-Man-(1->3)-alpha-D-GlcNAc-di-trans,octa-cis-undecaprenyl diphosphate (MNXM1088970; rheaP:9558)
- ATP (MNXM3; chebi:30616), C10H12N5O13P3, charge -4, SMILES NC1=NC=NC2=C1N=CN2[C@@H]1O[C@H](COP(=O)([O-])OP(=O)([O-])OP(=O)([O-])[O-])[C@@H](O)[C@H]1O
- 3-O-phospho-alpha-D-Man-(1->2)-alpha-D-Man-(1->2)-[alpha-D-Man-(1->3)-alpha-D-Man-(1->3)-alpha-D-Man-(1->2)-alpha-D-Man-(1->2)](n)-alpha-D-Man-(1->3)-alpha-D-Man-(1->3)-alpha-D-Man-(1->3)-alpha-D-GlcNAc-di-trans,octa-cis-undecaprenyl diphosphate (MNXM1088971; rheaP:9559)
- ADP (MNXM40333; chebi:456216), C10H12N5O10P2, charge -3, SMILES NC1=NC=NC2=C1N=CN2[C@@H]1O[C@H](COP(=O)([O-])OP(=O)([O-])[O-])[C@@H](O)[C@H]1O
EC numbers: 2.7.1.181 (polymannosyl GlcNAc-diphospho-ditrans,octacis-undecaprenol kinase)

The same reaction in each source database:
- Rhea 40371: alpha-D-Man-(1->2)-alpha-D-Man-(1->2)-[alpha-D-Man-(1->3)-alpha-D-Man-(1->3)-alpha-D-Man-(1->2)-alpha-D-Man-(1->2)](n)-alpha-D-Man-(1->3)-alpha-D-Man-(1->3)-alpha-D-Man-(1->3)-alpha-D-GlcNAc-di-trans,octa-cis-undecaprenyl diphosphate + ATP = 3-O-phospho-alpha-D-Man-(1->2)-alpha-D-Man-(1->2)-[alpha-D-Man-(1->3)-alpha-D-Man-(1->3)-alpha-D-Man-(1->2)-alpha-D-Man-(1->2)](n)-alpha-D-Man-(1->3)-alpha-D-Man-(1->3)-alpha-D-Man-(1->3)-alpha-D-GlcNAc-di-trans,octa-cis-undecaprenyl diphosphate + ADP + H(+)
